# ISGF3 complex
Type: complex
Organism: Homo sapiens
Identifier: SIGNOR-C124
Members: STAT1, STAT2, IRF9

Targets:
ISGF3 complex (complex) increases the expression of EIF2AK2 by transcriptional regulation (indirect). PMID 27712625